homer2 (ZFIN:ZDB-GENE-050522-417)
Organism: Danio rerio
Type: Gene Ontology causal activity model

Annotated activities:
- homer2 acts causally upstream of or within olfactory placode morphogenesis [PMID 24427155]
- homer2 acts causally upstream of or within olfactory nerve formation [PMID 24427155]